Nudc (MGI:MGI:106014)
GO-CAM causal activity model. Organism: Mus musculus.

Annotated activities:
- Nudc has protein binding; input Rabl2; occurs in testis [physical interaction: PMID 23055941]